Creatine biosynthesis in Gallus gallus (Chicken)

Class: Amine and polyamine biosynthesis

Sub-pathway: creatine from L-arginine and glycine
Step 1 of 2: Glycine amidinotransferase, mitochondrial, gene GATM, UniProt Q9I9K9, EC 2.1.4.1
  L-arginine + glycine = guanidinoacetate + L-ornithine [RHEA:13201]
  Location: Mitochondrion inner membrane
  Evidence for the pathway: by similarity
